Relations of Homo sapiens 3-O-methyldopa in Recon X, through Pathway Commons
Pathway Commons derived these pairs by rule from the database's reactions. Any PMIDs belong to those reactions, and may not test the pair.

3-O-methyldopa is produced from L-dopa [PMID 12075857]; S-adenosyl-L-methionine [PMID 12075857].